# Krischvirus HNH endonuclease
KEGG ortholog K27645

Functional classification
* KEGG Orthology (KO) > Not Included in Pathway or Brite > Unclassified: genetic information processing > Viral proteins
